Pathway: C4 acid pathway
Organism: Flaveria trinervia (Clustered yellowtops) (Oedera trinervia)

Class: Photosynthesis

Member: NADP-dependent malic enzyme, chloroplastic, gene MOD1, UniProt P22178, EC 1.1.1.40
  (S)-malate + NADP(+) = pyruvate + CO2 + NADPH [RHEA:18253]
  oxaloacetate + H(+) = pyruvate + CO2 [RHEA:15641]
  Cofactors: Mg(2+), Mn(2+)
  Location: Plastid, chloroplast
Member: C4 phosphoenolpyruvate carboxylase, gene PPCA, UniProt P30694, EC 4.1.1.31
  oxaloacetate + phosphate = phosphoenolpyruvate + hydrogencarbonate [RHEA:28370] PMID:10871630, PMID:12111227
  Cofactors: Mg(2+)
  Regulation: 5 fold activation by the allosteric regulator glucose-6-phosphate (PubMed:24043710). Low sensitivity to inhibition by L-malate and L-aspartate (PubMed:23443546). Up-regulated by light-reversible phosphorylation (By similarity).
  Location: Cytoplasm
  Evidence for the pathway: experimental (PMID:10871630, PMID:12111227)
Member: Pyruvate, phosphate dikinase, chloroplastic, gene PPDK, UniProt P22221, EC 2.7.9.1
  pyruvate + phosphate + ATP = phosphoenolpyruvate + AMP + diphosphate + H(+) [RHEA:10756]
  Cofactors: Mg(2+)
  Regulation: Activated by light-induced dephosphorylation. Inhibited by dark-induced phosphorylation. Both reactions are catalyzed by PDRP1 (By similarity).
  Location: Plastid, chloroplast. Cytoplasm
